A drug

[Properties]
Type: Monoclonal antibody

[Efficacy]
Antiasthmatic, Anti-IL-4 antibody

[Targets]
IL4

[Pathways of the targets]
Cytokine-cytokine receptor interaction (hsa04060)
JAK-STAT signaling pathway (hsa04630)

The drug described above: Pascolizumab (USAN/INN)
KEGG drug D05377

[Classification]
Target-based classification of drugs > Cytokines and receptors > Cytokines > Interleukins > IL4

[Comment]
Treatment of asthma

[Cross-references]
CAS: 331243-22-2
PubChem: 47207053
